Pathway figure: Endocannabinoids in Glaucoma: A Review
Paper: Role of Endocannabinoids in Glaucoma: A Review. Gazella B Warjri, et al. J Curr Glaucoma Pract. 2025;19(1). PMC12096862, F1A
Candidate Homo sapiens genes, from OCR of the figure and alias matching: FZD4, NMUR1, LPAR3, LGR6, MRGPRX3, MRGPRX4, GPR151, OXER1, GPRC6A, MRGPRX1, VN1R17P, GPR166P, GRM1, GRM2, GRM3, GRM4, GRM5, GRM6, GRM7, GRM8, CASR, GABBR1, GABBR2, GPR156, GPR158, GPR179, GPRC5A, GPRC5B, GPRC5C, GPRC5D, GNAO1, GNAI1, GNAI2, GNAI3, GNAT1, GNAT2, GNAT3, GNAZ, GNAS, GNAL, GNAQ, GNA11, GNA14, GNA15, GNA12, GNA13, MAP2K7, MAP2K1, MAP2K2, ZHX2, ARAF, BRAF, RAF1, KRAS, HRAS, NRAS, MAPK1, MAPK3, MAPK11, MAPK12, MAPK13, MAPK14, MAPK8, MAPK9, MAPK10, EPHB2, MTG1, GLA, NAT8, CAMP

Caption: (A) MAPK signaling pathway; (B) Adenylyl cyclase signaling pathway; AC, adenylyl cyclase; cAMP, cyclic adenosine monophosphate; ERK, extracellular signal regulated kinase; GDP, guanosine diphosphate; Gi/oα are a family of G proteins of the α subunit; αßγ are subunits of G proteins; GPCR, G protein coupled receptor; GTP, guanosine triphosphate; MAPK, mitogen activated protein kinase; MEK, mitogen activated protein kinase; RAF, rapidly accelerated fibrosarcoma; RAS are a group of proteins which are regulators of signal transduction; αßγ are subunits of G proteins
